Organism: Mus musculus
Source: PhosphoSitePlus regulatory sites

Modified sites with a known effect (7):
- K11 ubiquitylation: FVKTLTGkTITLEVE | domain ubiquitin | function: protein degradation; molecular association, regulation | protein binding: GDI1 (disrupted) | PMID 33976225; 35343654; 37481723
- K11 acetylation: FVKTLTGkTITLEVE | domain ubiquitin | function: protein degradation | note: forms an electrostatic interaction with D129, loss of K133 ubiquitylation or the K133:D129 salt bridge stabilizes IL-1B | PMID 33976225
- K27 ubiquitylation: SDTIENVkAKIQDKE | domain ubiquitin | function: protein degradation; ubiquitination | process: cell cycle regulation; autophagy, induced; cell growth, inhibited; transcription, inhibited | note: USP22  promotes  the  degradation  of  NLRP3  via  ATG5-mediated  autophagy; impairs NFAT recruitment and transcription of NFAT-targeted genes | PMID 31127032; 35900990
- K29 ubiquitylation: TIENVKAkIQDKEGI | domain ubiquitin | process: cell cycle regulation; cell growth, inhibited; transcription, inhibited | note: USP16 regulates T cell proliferation and cell-cycle entry; Ubiquitination of PPP3CB  impairs NFAT recruitment and transcription of NFAT-targeted genes | PMID 31135381
- K48 ubiquitylation: QRLIFAGkQLEDGRT | domain ubiquitin | function: protein degradation; molecular association, regulation; protein stabilization; ubiquitination | process: cell differentiation, inhibited; autophagy, induced; transcription, inhibited | protein binding: ALDH2 (induced); VANGL2 (induced) | PMID 29263902; 31061531; 31076723; 31270148; 31534008; 32024978; 33976225; 34039738; 35354308; 35900990; 36261549; 37352355; 37399196; 37481723
- K63 ubiquitylation: LSDYNIQkESTLHLV | domain ubiquitin | function: protein degradation; molecular association, regulation; ubiquitination; enzymatic activity, inhibited; intracellular localization; phosphorylation | process: cell cycle regulation; cell growth, inhibited; apoptosis, induced; transcription, altered; neural plasticity; autophagy, induced; cell differentiation, induced; apoptosis, inhibited; transcription, inhibited | protein binding: RIGI (induced) | note: nuclear localization; promotes NF-?B activation ;  Lnczc3h7a promotes the antiviral response to RNA viruses; forms an electrostatic interaction with D129, loss of K133 ubiquitylation or the K133:D129 salt bridge stabilizes IL-1B; suppress production of the proinflammatory cytokines IFN-c and IL-17 by T cells, Treg gene expression and function; Lnczc3h7a noncoding RNA directly binds to the helicase domain of the activated DDX58 protein promoting K63-linked ubiquitination of DDX58; association of COPII components and subsequent protein ER-to-Golgi trafficking, regulatory effects on periodontal inflammation; K262 is important for Treg function and stability; CYLD KO augmented short-term but impaired long-term synaptic plasticity, CYLD promotes synapse pruning in a DUB-dependent manner, CYLD directly deubiquitinates Akt and inhibits Akt phosphorylation; osteoclast differentiation, chondrocyte differentiation is impaired in Beclin1 cKO mice; impairs NFAT recruitment and transcription of NFAT-targeted genes | PMID 16252010; 30886050; 30886105; 31036902; 31074883; 31127032; 31519887; 33976225; 35449295; 37639212
- S65 phosphorylation: DYNIQKEsTLHLVLR | domain ubiquitin | function: molecular association, regulation; intracellular localization; enzymatic activity, induced | process: autophagy, induced | protein binding: PARK2 (induced) | note: mitochondrial translocation and anchoring, mitophagy induced, mitochodrial degeneration ; Mitophagy induced; regulates mitochondrial homeostasis and pluripotency | PMID 25474007; 33931895; 34030589

Protein: UBA52-RPS27A-UBB-UBC
Protein type: Ubiquitin-like modifier
UniProt: P62991
